Cytosolic acyl coenzyme A thioester hydrolase (gene ACOT7, UniProt O00154, HMDBP01046, locus 1p36); also called Acyl-CoA thioesterase 7, Brain acyl-CoA hydrolase, CTE-II, CTE-IIa, Long chain acyl-CoA thioester hydrolase, BACH

Organism: Homo sapiens
Type: enzyme
EC: 3.1.2.2
Location: Isoform 5:Mitochondrion
General function: Lipid transport and metabolism
Specific function: Acyl-CoA thioesterases are a group of enzymes that catalyze the hydrolysis of acyl-CoAs to the free fatty acid and coenzyme A (CoASH), providing the potential to regulate intracellular levels of acyl-CoAs, free fatty acids and CoASH. May play an important physiological function in brain. May play a regulatory role by modulating the cellular levels of fatty acyl-CoA ligands for certain transcription factors as well as the substrates for fatty acid metabolizing enzymes, contributing to lipid homeostasis. Has broad specificity, active towards fatty acyl-CoAs with chain-lengths of C8-C18. Has a maximal activity toward palmitoyl-CoA.
Domains: 4HBT (PF03061)

Reactions
reaction R01274 (experimental data)
reaction R08174 (experimental data)
reaction R08175 (experimental data)
reaction R08176 (experimental data)
reaction R08177 (experimental data)
reaction R08178 (experimental data)
reaction R08179 (experimental data)
reaction R08180 (experimental data)
reaction R08181 (experimental data)
reaction R08182 (experimental data)
reaction R08183 (experimental data)
Propionyl-CoA+Water = Long-chain fatty acid + Coenzyme A (experimental data; R09450)

Associated metabolites
Oleic acid; Palmitic acid; Linoleic acid; Stearic acid; Arachidonic acid; Linoleoyl-CoA; Stearoyl-CoA; Oleoyl-CoA; Palmityl-CoA; alpha-Linolenic acid; Coenzyme A; Eicosapentaenoic acid; Water; Arachidic acid; Dihomo-gamma-linolenic acid; gamma-Linolenic acid; Eicosanoyl-CoA; Alpha-Linolenoyl-CoA; Gamma-linolenoyl-CoA; Arachidonyl-CoA; Heptadecanoyl CoA; Acetyl-CoA; Propionyl-CoA; Butyryl-CoA; Pentanoyl-CoA; Heptanoyl-CoA; Octanoyl-CoA; Nonanoyl-CoA; Decanoyl-CoA (n-C10:0CoA); Undecanoyl-CoA; Lauroyl-CoA; Tetracosanoyl-CoA; Crotonoyl-CoA; Glutaconyl-CoA; trans-2-Hexenoyl-CoA; (2E)-Octenoyl-CoA; (2E)-Decenoyl-CoA; (2E)-Tetradecenoyl-CoA; 3Z-dodecenoyl-CoA; (2E)-Dodecenoyl-CoA; Isobutyryl-CoA; 2-Methylhexanoyl-CoA; Isovaleryl-CoA; Pristanoyl-CoA; 2-Methylbutyryl-CoA; Acrylyl-CoA; (2E)-Hexadecenoyl-CoA; trans-Octadec-2-enoyl-CoA; Hexanoyl-CoA; 8Z,11Z,14Z-eicosatrienoyl-CoA; (5Z,8Z,11Z,14Z,17Z)-Icosapentaenoyl-CoA; Cervonyl coenzyme A; Docosahexaenoic acid

Pathways
Biosynthesis of unsaturated fatty acids (map01040); Fatty acid elongation (map00062)

Gene Ontology
Biological process: lipid metabolic process; fatty acid catabolic process
Cellular component: cytoplasm; cytosol; mitochondrion; cell body; neuron projection
Molecular function: fatty-acyl-CoA binding; palmitoyl-CoA hydrolase activity; carboxylesterase activity; catalytic activity

References
PMID 14702039, PMID 15489334, PMID 16710414, PMID 19608861, PMID 10578051, PMID 12435388